Apolipoprotein C-III (gene APOC3, UniProt P19035, BMDBP01618)

Organism: Bos taurus
Type: enzyme
General function: Involved in lipid binding
Specific function: Component of triglyceride-rich very low density lipoproteins (VLDL) and high density lipoproteins (HDL) in plasma. Plays a multifaceted role in triglyceride homeostasis. Intracellularly, promotes hepatic very low density lipoprotein 1 (VLDL1) assembly and secretion; extracellularly, attenuates hydrolysis and clearance of triglyceride-rich lipoproteins (TRLs). Impairs the lipolysis of TRLs by inhibiting lipoprotein lipase and the hepatic uptake of TRLs by remnant receptors. Formed of several curved helices connected via semiflexible hinges, so that it can wrap tightly around the curved micelle surface and easily adapt to the different diameters of its natural binding partners.

Associated metabolites
D-Galactose